CRISPR-associated protein Csa3
KEGG ortholog K07725
Symbol: csa3

Functional classification
KEGG Orthology (KO) > Brite Hierarchies > Protein families: genetic information processing > Transcription factors
KEGG Orthology (KO) > Brite Hierarchies > Protein families: signaling and cellular processes > Prokaryotic defense system
Transcription factors > Prokaryotic type > Helix-turn-helix > Other families
Prokaryotic defense system > CRISPR-Cas system > Type I CRISPR-Cas system > Subtype I-A factors

References
Plagens A et al. Characterization of the CRISPR/Cas subtype I-A system of the hyperthermophilic crenarchaeon Thermoproteus tenax. J Bacteriol 194:2491-500 (2012) doi:10.1128/JB.00206-12
